MNXR156762: Exchange of Gibberellin A1

Reaction: GA1 (homo sapiens) (MNXM1104126) [side 1] = GA1 (homo sapiens) (MNXM1104126) [side 2]
Mass and charge balanced. Transport between compartments.

The same reaction in each source database:
- BiGG EX_ga1_hs_e (Exchange of Gibberellin A1): GA1 (homo sapiens) [model boundary] = GA1 (homo sapiens) [extracellular]
- BiGG GA1tl (Ganglioside Ga1 (Asialo Gm1) Endocytosis): GA1 (homo sapiens) [lysosome] = GA1 (homo sapiens) [extracellular]
